Pathway: D-ribose degradation
Organism: Corynebacterium glutamicum (strain ATCC 13032 / DSM 20300 / JCM 1318 / BCRC 11384 / CCUG 27702 / LMG 3730 / NBRC 12168 / NCIMB 10025 / NRRL B-2784 / 534)

Class: Carbohydrate metabolism

Sub-pathway: D-ribose 5-phosphate from beta-D-ribopyranose
Step 1 of 2: D-ribose pyranase, gene rbsD (Cgl1255), UniProt Q8NR09, EC 5.4.99.62
  beta-D-ribopyranose = beta-D-ribofuranose [RHEA:25432]
  Location: Cytoplasm
  Function: Catalyzes the interconversion of beta-pyran and beta-furan forms of D-ribose.
  Evidence for the pathway: by sequence model
